MNXR169000: acyl-CoA 6-desaturase

Reaction: 2 Fe(II)-[cytochrome b5] + O2 + (9Z,12Z)-octadecadienoyl-CoA = 2 Fe(III)-[cytochrome b5] + (6Z,9Z,12Z)-octadecatrienoyl-CoA + 2 H2O
Not balanced or not checked.
EC numbers: 1.14.19.3 (acyl-CoA 6-desaturase)

The same reaction in each source database:
- Rhea 47140: (9Z,12Z)-octadecadienoyl-CoA + 2 Fe(II)-[cytochrome b5] + O2 + 2 H(+) = (6Z,9Z,12Z)-octadecatrienoyl-CoA + 2 Fe(III)-[cytochrome b5] + 2 H2O
